Bco1, beta-carotene oxygenase 1 (Mus musculus)
==============================================

Lipid-related gene in the LIPID MAPS Proteome Database (LMP001758). Gene ID 63857. UniProt Q9JJS6, E9Q321.

Synonyms: Bcdo; Bcdo1; Bcmo1; CMO1; Cmoi; beta-CD; betaCMOOX
Map Location: 8 E1 8
Summary: Vitamin A metabolism is important for vital processes such as vision, embryonic development, cell differentiation, and membrane and skin protection. The protein encoded by this gene is a key enzyme in beta-carotene metabolism to vitamin A. It catalyzes the oxidative cleavage of beta,beta-carotene into two retinal molecules. Two alternatively spliced variants encoding different isoforms have been found for this gene. [provided by RefSeq, Jul 2009]
Similarity: Belongs to the carotenoid oxygenase family.
GO function: beta-carotene 15,15'-monooxygenase activity (ISS)
GO process: oxidation-reduction process (ISS)
Domains: Carotenoid oxygenase